Relations of Homo sapiens SPTBN1 in Comparative Toxicogenomics Database, through Pathway Commons
This database curates links between chemicals and genes. Its gene-to-gene pairs are inferred by rule, often only because both genes are linked to the same chemical, so the cited papers may not show a direct effect.

SPTBN1 has its expression controlled by FGF2 [PMID 37664457].
SPTBN1 has its state changed by AQP7 [PMID 11972053, 32406909]; AQP9 [PMID 11972053, 19341753, 32406909]; AS3MT [PMID 28537708, 32406909]; CTSL [PMID 23968587, 32406909]; GSTO1 [PMID 16930657, 32406909]; OGA; PNP [PMID 12928150, 19248796, 32406909]; SLCO1B1 [PMID 16479312, 32406909].
SPTBN1 is affected by 17beta-estradiol [PMID 20660070, 27026707]; 2,3,7,8-tetrachlorodibenzodioxine [PMID 19901195]; 5-aza-2'-deoxycytidine [PMID 21095227]; AM-251 [PMID 16500647]; Aflatoxin B2 alpha [PMID 30157460]; Arsenic [PMID 25304211, 32525701]; Arsenic Trioxide [PMID 25419056]; Bisphenol B [PMID 34186270]; CGP 52608 [PMID 28238834]; Copper [PMID 24690739]; FR900359 [PMID 37730182]; Mercury [PMID 16823088]; N(alpha)-methyl-L-tryptophan [PMID 31054353]; Resveratrol [PMID 26667767]; acrolein [PMID 32699268]; afimoxifene [PMID 19901195]; aflatoxin B1 [PMID 27153756, 30157460]; all-trans-retinoic acid [PMID 21934132, 33167477]; alpha-pinene [PMID 32699268]; amiodarone [PMID 19774075]; arsenite(3-) [PMID 32406909]; atrazine [PMID 22378314]; benzene [PMID 20036648]; benzo[a]pyrene [PMID 27901495, 32717239]; benzo[a]pyrene diol epoxide I [PMID 20018196].
SPTBN1 is affected by bisphenol A [PMID 25181051, 30903817, 32145629, 34186270, 37567409]; bisphenol F [PMID 34186270]; bortezomib [PMID 20977926]; caffeine [PMID 35688186]; cisplatin [PMID 27392435, 27594783]; cocaine [PMID 15009677]; copper(II) oxide [PMID 22077320]; coumarin [PMID 35688186]; cyclosporin A [PMID 25562108]; dexamethasone [PMID 25047013]; dicrotophos [PMID 28302478]; disulfiram [PMID 24690739]; doxorubicin [PMID 29803840]; enzyme inhibitor [PMID 23301498]; fonofos [PMID 22847954]; formaldehyde [PMID 23649840]; geldanamycin [PMID 26705709]; ivermectin [PMID 32959892]; lead diacetate [PMID 22839698]; lead(0) [PMID 28903495]; leflunomide [PMID 28988120]; levonorgestrel [PMID 19074003]; lipopolysaccharide [PMID 26667767]; methyl methanesulfonate [PMID 23649840]; methylarsonous acid [PMID 23487506].
SPTBN1 is affected by nickel atom [PMID 24768652, 25583101]; ochratoxin A [PMID 19287073]; oxaliplatin [PMID 17762391]; ozone [PMID 32699268]; paracetamol [PMID 21420995]; parathion [PMID 22847954]; phenobarbital [PMID 19159669, 23091169]; progesterone [PMID 20660070]; quercetin [PMID 21632981, 35688186]; ribonucleotide; silicon dioxide [PMID 25351596, 34973136]; sodium arsenite [PMID 28595984]; sulindac sulfide [PMID 12734198]; terbufos [PMID 22847954]; tert-butyl hydroperoxide [PMID 15336504]; testosterone undecanoate [PMID 19074003]; thimerosal [PMID 27188386]; triclosan [PMID 30510588]; valproic acid [PMID 17292431, 23179753, 25979313, 27188386, 29501571]; volatile organic compound [PMID 32699268]; vorinostat [PMID 27188386]; zinc protoporphyrin [PMID 22839698]; zinc sulfate [PMID 12756304].
SPTBN1 is in a complex with G3BP1; RORA.